Reaction: CMP (MNXM1103302) + GD1c (MNXM738011) = CMP-N-acetyl-beta-neuraminate (MNXM1103953) + GM1b (MNXM735779)
Not balanced or not checked.
Compounds:
- CMP (MNXM1103302; chebi:60377), C9H12N3O8P, charge -2, SMILES NC1=NC(=O)N([C@@H]2O[C@H](COP(=O)([O-])[O-])[C@@H](O)[C@H]2O)C=C1
- GD1c (MNXM738011; biggM:gd1c_cho)
- CMP-N-acetyl-beta-neuraminate (MNXM1103953; chebi:57812), C20H29N4O16P, charge -2, SMILES CC(=O)N[C@H]1[C@H]([C@H](O)[C@H](O)CO)O[C@](OP(=O)([O-])OC[C@H]2O[C@@H](N3C=CC(N)=NC3=O)[C@H](O)[C@@H]2O)(C(=O)[O-])C[C@@H]1O
- GM1b (MNXM735779; biggM:gm1b_cho)

The same reaction in each source database:
- BiGG: H+ + CMP C9H12N3O8P + GD1c = CMP-N-acetylneuraminate + GM1b

Names: Beta-galactoside alpha-2,3-sialyltransferase

Source identifiers: BiGG ST8SIA54g_cho
MetaNetX MNXR146483
